A compound

Properties:
  Formula: C16H19N3
  Exact mass: 253.1579
  Mol weight: 253.3422

Name of this compound: Fenapanil
KEGG compound C11207
Also called: Phenapronil; Sisthane

Cross-references:
  CAS: 61019-78-1
  PubChem: 13388
  ChEBI: 4997
  NIKKAJI: J18.182J
